enabled by PTM1 Scer
GO-CAM causal activity model. Organism: Saccharomyces cerevisiae S288C.

Activities:
1. activity of PTM1 [no data found: GO_REF:0000015]
   occurs in: cellular_component [GO_REF:0000015]
   part of: biological_process [GO_REF:0000015]

Gene products: PTM1